Pathway: tetrahydrofolate interconversion
Organism: Mycobacterium sp. (strain KMS)

Class: One-carbon metabolism

Member: Bifunctional protein FolD, gene folD (Mkms_1221), UniProt A1UC75, EC 1.5.1.5, 3.5.4.9
  (6R)-5,10-methylene-5,6,7,8-tetrahydrofolate + NADP(+) = (6R)-5,10-methenyltetrahydrofolate + NADPH [RHEA:22812]
  (6R)-5,10-methenyltetrahydrofolate + H2O = (6R)-10-formyltetrahydrofolate + H(+) [RHEA:23700]
  Function: Catalyzes the oxidation of 5,10-methylenetetrahydrofolate to 5,10-methenyltetrahydrofolate and then the hydrolysis of 5,10-methenyltetrahydrofolate to 10-formyltetrahydrofolate.
  Evidence for the pathway: by sequence model
